Reaction: DKH + ATP = ADP + 6-phospho-5-dehydro-2-deoxy-D-gluconate
Not balanced or not checked.
Compounds:
- DKH (MNXM1102166; seedM:cpd04242)
- ATP (MNXM3; chebi:30616), C10H12N5O13P3, charge -4, SMILES NC1=NC=NC2=C1N=CN2[C@@H]1O[C@H](COP(=O)([O-])OP(=O)([O-])OP(=O)([O-])[O-])[C@@H](O)[C@H]1O
- ADP (MNXM40333; chebi:456216), C10H12N5O10P2, charge -3, SMILES NC1=NC=NC2=C1N=CN2[C@@H]1O[C@H](COP(=O)([O-])OP(=O)([O-])[O-])[C@@H](O)[C@H]1O
- 6-phospho-5-dehydro-2-deoxy-D-gluconate (MNXM731882; chebi:57949), C6H8O9P, charge -3, SMILES O=C([O-])C[C@@H](O)[C@H](O)C(=O)COP(=O)([O-])[O-]

The same reaction in each source database:
- ModelSEED: ATP + DKH = ADP + H+ + DKHP

Names: ATP:5-dehydro-2-deoxy-D-gluconate 6-phosphotransferase; rbs_32

Source identifiers: ModelSEED rxn03932
MetaNetX MNXR190059
